Osteoclast differentiation - Homo sapiens (human)
KEGG pathway hsa04380
Organism: Homo sapiens (human) (Eukaryotes > Animals > Mammals > Primates)
Class: Organismal Systems > Development and regeneration

The osteoclasts, multinucleared cells originating from the hematopoietic monocyte-macrophage lineage, are responsible for bone resorption. Osteoclastogenesis is mainly regulated by signaling pathways activated by RANK and immune receptors, whose ligands are expressed on the surface of osteoblasts. Signaling from RANK changes gene expression patterns through transcription factors like NFATc1 and characterizes the active osteoclast.

[Interactions and regulation]
  Key: -> activation, -| inhibition, => induced expression, =| repressed expression, --- binding, -+- dissociation, ..> indirect effect, -/- lost interaction, ... state change.
  CSF1 -> CSF1R
  CSF1R -> GRB2; PIK3CA group (PIK3CA, PIK3CB, PIK3CD, PIK3R1, PIK3R2, PIK3R3, P3R3URF-PIK3R3) (indirect effect)
  GRB2 -> MAPK1/MAPK3 (indirect effect)
  PIK3CA group -> AKT3/AKT1/AKT2 (indirect effect)
  IFNG -> IFNGR1/IFNGR2
  IFNGR1/IFNGR2 -> STAT1 (indirect effect)
  STAT1 -| TRAF2/TRAF6 (indirect effect)
  TRAF2/TRAF6 -> the complex of MAP3K7 + TAB1/TAB2
  TRAF2/TRAF6 --- FYN/LCK; GAB2
  TRAF2/TRAF6 -> RAC1; MAP3K14 (indirect effect)
  FYN/LCK -> PIK3CA group (indirect effect)
  MAP3K14 -> CHUK (phosphorylation)
  CHUK -> NFKB2/RELB (phosphorylation)
  NFKB2/RELB => NFATC1; IFNB1
  GAB2 --- PLCG2
  RAC1 -> CYBA group (CYBA, NOX1, NCF2, NCF4, NCF1)
  IL1A/IL1B -> IL1R1
  IL1R1 -> TRAF2/TRAF6 (indirect effect)
  CYLD -| TRAF2/TRAF6
  CYLD --- SQSTM1
  SQSTM1 --- TRAF2/TRAF6
  TNF -> TNFRSF1A
  TNFRSF1A -> TRAF2/TRAF6
  TGFB1/TGFB2 -> TGFBR1/TGFBR2
  TNFRSF11B -| TNFSF11
  TNFSF11 -> TNFRSF11A
  TNFRSF11A -> TRAF2/TRAF6
  TNFRSF11A -> BTK/TEC (indirect effect)
  TNFRSF11A -> FCGR1A group (FCGR1A, FCGR2A, FCGR2B, FCGR3A, FCGR3B, FCGR2C); TYROBP (phosphorylation, indirect effect)
  BTK/TEC -> PLCG2 (phosphorylation)
  BTK/TEC --- BLNK/LCP2
  BLNK/LCP2 --- PLCG2
  FHL2 -| TRAF2/TRAF6
  MAP3K7 -> MAP2K1; MAP2K6; MAP2K7 (phosphorylation, indirect effect)
  MAP3K7 -> IKBKB (phosphorylation)
  IKBKB phosphorylates NFKBIA
  NFKBIA -+- NFKB1/RELA
  NFKB1/RELA => NFATC1; IFNB1
  MAP2K6 -> MAPK14 group (MAPK14, MAPK11, MAPK13, MAPK12) (phosphorylation)
  MAPK14 group -> FOS group (FOS, FOSB, FOSL2, JUN, JUNB, JUND, FOSL1) (phosphorylation)
  FOS group => NFATC1; IFNB1; CTSK; ACP5; CALCR; ITGB3
  MAP2K7 -> MAPK8/MAPK9/MAPK10 (phosphorylation)
  MAPK8/MAPK9/MAPK10 -> FOS group (phosphorylation)
  the complex of LILRB2 group (LILRB2, LILRB1, LILRB5, LILRB4, LILRA1, LILRB3, LILRA3, LILRA2, OSCAR, LILRA4, LILRA5, LILRA6, 102725035 [LILR], 107987425 [LILR], 107987441 [LILR], 107987462 [LILR], 112268336 [LILR], 112268337 [LILR], 112268340 [LILR]) + FCGR1A group --- SYK
  SYK -> BLNK/LCP2 (phosphorylation)
  the complex of SIRPB1 group (SIRPB1, SIRPA, TREM2, SIRPG) + TYROBP --- SYK
  Hydrogen peroxide -> MAPK14 group; MAPK8/MAPK9/MAPK10 (indirect effect)
  PPP3CA group (PPP3CA, PPP3CB, PPP3CC, PPP3R1, PPP3R2) -> NFATC1 (dephosphorylation)
  NFATC1 => CTSK; ACP5; CALCR; ITGB3
  IFNB1 -> IFNAR1/IFNAR2
  IFNAR1/IFNAR2 --- JAK1/TYK2
  JAK1/TYK2 -> STAT1/STAT2 (phosphorylation)
  STAT1/STAT2 --- IRF9
  IRF9 -| FOS (indirect effect)
  SOCS1/SOCS3 --- JAK1/TYK2
  CAMK4 -> CREB1 (phosphorylation)
  CREB1 => CTSK; ACP5; CALCR; ITGB3; FOS
  PPARG => FOS

[Genes]
  AKT3 (10000): AKT serine/threonine kinase 3 [K04456; EC 2.7.11.1]
  102725035: leukocyte immunoglobulin-like receptor subfamily B member 3 [K06512]
  LILRB2 (10288): leukocyte immunoglobulin like receptor B2 [K06512]
  SIRPB1 (10326): signal regulatory protein beta 1 [K06551]
  IRF9 (10379): interferon regulatory factor 9 [K04693]
  TAB1 (10454): TGF-beta activated kinase 1 (MAP3K7) binding protein 1 [K04403]
  107987425: leukocyte immunoglobulin-like receptor subfamily B member 3 [K06512]
  107987441: leukocyte immunoglobulin-like receptor subfamily B member 3 [K06512]
  107987462: leukocyte immunoglobulin-like receptor subfamily B member 3 [K06512]
  LILRB1 (10859): leukocyte immunoglobulin like receptor B1 [K06512]
  LILRB5 (10990): leukocyte immunoglobulin like receptor B5 [K06512]
  LILRB4 (11006): leukocyte immunoglobulin like receptor B4 [K06512]
  P3R3URF-PIK3R3 (110117499): P3R3URF-PIK3R3 readthrough [K02649]
  LILRA1 (11024): leukocyte immunoglobulin like receptor A1 [K06512]
  LILRB3 (11025): leukocyte immunoglobulin like receptor B3 [K06512]
  LILRA3 (11026): leukocyte immunoglobulin like receptor A3 [K06512]
  LILRA2 (11027): leukocyte immunoglobulin like receptor A2 [K06512]
  112268336: leukocyte immunoglobulin-like receptor subfamily B member 3 [K06512]
  112268337: leukocyte immunoglobulin-like receptor subfamily B member 3 [K06512]
  112268340: leukocyte immunoglobulin-like receptor subfamily B member 3 [K06512]
  CHUK (1147): component of inhibitor of nuclear factor kappa B kinase complex [K04467; EC 2.7.11.10]
  OSCAR (126014): osteoclast associated Ig-like receptor [K14377]
  CREB1 (1385): cAMP responsive element binding protein 1 [K05870]
  SIRPA (140885): signal regulatory protein alpha [K06551]
  MAPK14 (1432): mitogen-activated protein kinase 14 [K04441; EC 2.7.11.24]
  CSF1 (1435): colony stimulating factor 1 [K05453]
  CSF1R (1436): colony stimulating factor 1 receptor [K05090; EC 2.7.10.1]
  CTSK (1513): cathepsin K [K01371; EC 3.4.22.38]
  CYBA (1535): cytochrome b-245 alpha chain [K08009]
  CYLD (1540): CYLD lysine 63 deubiquitinase [K08601; EC 3.4.19.12]
  TMEM64 (169200): transmembrane protein 64 [K26770]
  AKT1 (207): AKT serine/threonine kinase 1 [K04456; EC 2.7.11.1]
  AKT2 (208): AKT serine/threonine kinase 2 [K04456; EC 2.7.11.1]
  FCGR1A (2209): Fc gamma receptor Ia [K06498]
  FCGR2A (2212): Fc gamma receptor IIa [K06472]
  FCGR2B (2213): Fc gamma receptor IIb [K12560]
  FCGR3A (2214): Fc gamma receptor IIIa [K06463]
  FCGR3B (2215): Fc gamma receptor IIIb [K06463]
  FHL2 (2274): four and a half LIM domains 2 [K14380]
  TAB2 (23118): TGF-beta activated kinase 1 (MAP3K7) binding protein 2 [K04404]
  FOS (2353): Fos proto-oncogene, AP-1 transcription factor subunit [K04379]
  FOSB (2354): FosB proto-oncogene, AP-1 transcription factor subunit [K09029]
  LILRA4 (23547): leukocyte immunoglobulin like receptor A4 [K06512]
  FOSL2 (2355): FOS like 2, AP-1 transcription factor subunit [K09030]
  FYN (2534): FYN proto-oncogene, Src family tyrosine kinase [K05703; EC 2.7.10.2]
  NOX1 (27035): NADPH oxidase 1 [K08008]
  GRB2 (2885): growth factor receptor bound protein 2 [K04364]
  BLNK (29760): B cell linker [K07371]
  IFNAR1 (3454): interferon alpha and beta receptor subunit 1 [K05130]
  IFNAR2 (3455): interferon alpha and beta receptor subunit 2 [K05131]
  IFNB1 (3456): interferon beta 1 [K05415]
  IFNG (3458): interferon gamma [K04687]
  IFNGR1 (3459): interferon gamma receptor 1 [K05132]
  IFNGR2 (3460): interferon gamma receptor 2 [K05133]
  LILRA5 (353514): leukocyte immunoglobulin like receptor A5 [K06512]
  IKBKB (3551): inhibitor of nuclear factor kappa B kinase subunit beta [K07209; EC 2.7.11.10]
  IL1A (3552): interleukin 1 alpha [K04383]
  IL1B (3553): interleukin 1 beta [K04519]
  IL1R1 (3554): interleukin 1 receptor type 1 [K04386]
  ITGB3 (3690): integrin subunit beta 3 [K06493]
  ITPR1 (3708): inositol 1,4,5-trisphosphate receptor type 1 [K04958]
  ITPR2 (3709): inositol 1,4,5-trisphosphate receptor type 2 [K04959]
  ITPR3 (3710): inositol 1,4,5-trisphosphate receptor type 3 [K04960]
  JAK1 (3716): Janus kinase 1 [K11217; EC 2.7.10.2]
  JUN (3725): Jun proto-oncogene, AP-1 transcription factor subunit [K04448]
  JUNB (3726): JunB proto-oncogene, AP-1 transcription factor subunit [K09028]
  JUND (3727): JunD proto-oncogene, AP-1 transcription factor subunit [K04449]
  LCK (3932): LCK proto-oncogene, Src family tyrosine kinase [K05856; EC 2.7.10.2]
  LCP2 (3937): lymphocyte cytosolic protein 2 [K07361]
  MITF (4286): melanocyte inducing transcription factor [K09455]
  NCF2 (4688): neutrophil cytosolic factor 2 [K08010]
  NCF4 (4689): neutrophil cytosolic factor 4 [K08012]
  NFATC1 (4772): nuclear factor of activated T cells 1 [K04446]
  NFATC2 (4773): nuclear factor of activated T cells 2 [K04446, K17332]
  NFKB1 (4790): nuclear factor kappa B subunit 1 [K02580]
  NFKB2 (4791): nuclear factor kappa B subunit 2 [K04469]
  NFKBIA (4792): NFKB inhibitor alpha [K04734]
  ATP2A1 (487): ATPase sarcoplasmic/endoplasmic reticulum Ca2+ transporting 1 [K05853; EC 7.2.2.10]
  ATP2A2 (488): ATPase sarcoplasmic/endoplasmic reticulum Ca2+ transporting 2 [K05853; EC 7.2.2.10]
  ATP2A3 (489): ATPase sarcoplasmic/endoplasmic reticulum Ca2+ transporting 3 [K05853; EC 7.2.2.10]
  TNFRSF11B (4982): TNF receptor superfamily member 11b [K05148]
  PIK3CA (5290): phosphatidylinositol-4,5-bisphosphate 3-kinase catalytic subunit alpha [K00922; EC 2.7.1.153]
  PIK3CB (5291): phosphatidylinositol-4,5-bisphosphate 3-kinase catalytic subunit beta [K00922; EC 2.7.1.153]
  PIK3CD (5293): phosphatidylinositol-4,5-bisphosphate 3-kinase catalytic subunit delta [K00922; EC 2.7.1.153]
  PIK3R1 (5295): phosphoinositide-3-kinase regulatory subunit 1 [K02649]
  PIK3R2 (5296): phosphoinositide-3-kinase regulatory subunit 2 [K02649]
  PLCG2 (5336): phospholipase C gamma 2 [K05859; EC 3.1.4.11]
  ACP5 (54): acid phosphatase 5, tartrate resistant [K14379; EC 3.1.3.2]
  TREM2 (54209): triggering receptor expressed on myeloid cells 2 [K14378]
  PPARG (5468): peroxisome proliferator activated receptor gamma [K08530]
  PPP3CA (5530): protein phosphatase 3 catalytic subunit alpha [K04348; EC 3.1.3.16]
  PPP3CB (5532): protein phosphatase 3 catalytic subunit beta [K04348; EC 3.1.3.16]
  PPP3CC (5533): protein phosphatase 3 catalytic subunit gamma [K04348; EC 3.1.3.16]
  PPP3R1 (5534): protein phosphatase 3 regulatory subunit B, alpha [K06268]
  PPP3R2 (5535): protein phosphatase 3 regulatory subunit B, beta [K06268]
  SIRPG (55423): signal regulatory protein gamma [K06551]
  MAPK1 (5594): mitogen-activated protein kinase 1 [K04371; EC 2.7.11.24]
  MAPK3 (5595): mitogen-activated protein kinase 3 [K04371; EC 2.7.11.24]
  MAPK8 (5599): mitogen-activated protein kinase 8 [K04440; EC 2.7.11.24]
  MAPK11 (5600): mitogen-activated protein kinase 11 [K04441; EC 2.7.11.24]
  MAPK9 (5601): mitogen-activated protein kinase 9 [K04440; EC 2.7.11.24]
  MAPK10 (5602): mitogen-activated protein kinase 10 [K04440; EC 2.7.11.24]
  MAPK13 (5603): mitogen-activated protein kinase 13 [K04441; EC 2.7.11.24]
  MAP2K1 (5604): mitogen-activated protein kinase kinase 1 [K04368; EC 2.7.12.2]
  MAP2K6 (5608): mitogen-activated protein kinase kinase 6 [K04433; EC 2.7.12.2]
  MAP2K7 (5609): mitogen-activated protein kinase kinase 7 [K04431; EC 2.7.12.2]
  RAC1 (5879): Rac family small GTPase 1 [K04392]
  RELA (5970): RELA proto-oncogene, NF-kB subunit [K04735]
  RELB (5971): RELB proto-oncogene, NF-kB subunit [K09253]
  MAPK12 (6300): mitogen-activated protein kinase 12 [K04441; EC 2.7.11.24]
  NCF1 (653361): neutrophil cytosolic factor 1 [K08011]
  SPI1 (6688): Spi-1 proto-oncogene [K09438]
  STAT1 (6772): signal transducer and activator of transcription 1 [K11220]
  STAT2 (6773): signal transducer and activator of transcription 2 [K11221]
  SYK (6850): spleen associated tyrosine kinase [K05855; EC 2.7.10.2]
  MAP3K7 (6885): mitogen-activated protein kinase kinase kinase 7 [K04427; EC 2.7.11.25]
  BTK (695): Bruton tyrosine kinase [K07370; EC 2.7.10.2]
  TEC (7006): tec protein tyrosine kinase [K07364; EC 2.7.10.2]
  TGFB1 (7040): transforming growth factor beta 1 [K13375]
  TGFB2 (7042): transforming growth factor beta 2 [K13376]
  TGFBR1 (7046): transforming growth factor beta receptor 1 [K04674; EC 2.7.11.30]
  TGFBR2 (7048): transforming growth factor beta receptor 2 [K04388; EC 2.7.11.30]
  TNF (7124): tumor necrosis factor [K03156]
  TNFRSF1A (7132): TNF receptor superfamily member 1A [K03158]
  TRAF2 (7186): TNF receptor associated factor 2 [K03173; EC 2.3.2.27]
  TRAF6 (7189): TNF receptor associated factor 6 [K03175; EC 2.3.2.27]
  TYK2 (7297): tyrosine kinase 2 [K11219; EC 2.7.10.2]
  TYROBP (7305): transmembrane immune signaling adaptor TYROBP [K07992]
  LILRA6 (79168): leukocyte immunoglobulin like receptor A6 [K06512]
  CALCR (799): calcitonin receptor [K04576]
  FOSL1 (8061): FOS like 1, AP-1 transcription factor subunit [K04502]
  CAMK4 (814): calcium/calmodulin dependent protein kinase IV [K05869; EC 2.7.11.17]
  PIK3R3 (8503): phosphoinositide-3-kinase regulatory subunit 3 [K02649]
  IKBKG (8517): inhibitor of nuclear factor kappa B kinase regulatory subunit gamma [K07210]
  TNFSF11 (8600): TNF superfamily member 11 [K05473]
  SOCS1 (8651): suppressor of cytokine signaling 1 [K04694]
  TNFRSF11A (8792): TNF receptor superfamily member 11a [K05147]
  SQSTM1 (8878): sequestosome 1 [K14381]
  MAP3K14 (9020): mitogen-activated protein kinase kinase kinase 14 [K04466; EC 2.7.11.25]
  SOCS3 (9021): suppressor of cytokine signaling 3 [K04696]
  FCGR2C (9103): Fc gamma receptor IIc (gene/pseudogene) [K16824]
  GAB2 (9846): GRB2 associated binding protein 2 [K08091]

[Compounds on the reference map, across all species]
Hydrogen peroxide; Calcium cation; D-myo-Inositol 1,4,5-trisphosphate

[Drugs]
  Tacrolimus (USP/INN); Cyclosporine (USP); Calcitonin salmon (JP18/USP/INN); Etanercept (USAN/INN); Iguratimod (JAN/INN); Adalimumab (USAN/INN); Infliximab (USAN/INN); Elcatonin (JP18/INN); Certolizumab pegol (USAN/INN); Denosumab (USAN); Doramapimod (USAN/INN); Golimumab (USAN/INN); Pimecrolimus (JAN/USAN/INN); Relacatib (USAN/INN); Tacrolimus (INN); Odanacatib (JAN/USAN); Pamapimod (INN/USAN); Voclosporin (JAN/USAN/INN); Talmapimod (USAN/INN); Dilmapimod (USAN/INN); Dilmapimod tosylate (USAN); Baricitinib (JAN/USAN/INN); Emactuzumab (USAN/INN); Pexidartinib (USAN/INN); Pexidartinib hydrochloride (JAN/USAN); Daxdilimab (USAN); Deucravacitinib (JAN/USAN); Elsubrutinib (USAN/INN); Vimseltinib (USAN/INN); Anzurstobart (USAN); Edralbrutinib (USAN/INN); Evobrutinib (USAN/INN); Nemtabrutinib (USAN/INN); Lomedeucitinib (USAN); Polzastobart (USAN/INN); Maplirpacept (USAN/INN); Iluzanebart (USAN/INN); Envudeucitinib (USAN/INN); Vimseltinib dihydrate

[Related pathways]
  MAPK signaling pathway; Calcium signaling pathway; NF-kappa B signaling pathway; PI3K-Akt signaling pathway; JAK-STAT signaling pathway

[References]
  Takayanagi H et al. Interplay between interferon and other cytokine systems in bone metabolism. Immunol Rev 208:181-93 (2005) doi:10.1111/j.0105-2896.2005.00337.x
  Takayanagi H. New immune connections in osteoclast formation. Ann N Y Acad Sci 1192:117-23 (2010) doi:10.1111/j.1749-6632.2009.05303.x
  Nakashima T and Takayanagi H. Osteoimmunology: crosstalk between the immune and bone systems. J Clin Immunol 29:555-67 (2009) doi:10.1007/s10875-009-9316-6
  Caetano-Lopes J et al. Osteoimmunology--the hidden immune regulation of bone. Autoimmun Rev 8:250-5 (2009) doi:10.1016/j.autrev.2008.07.038
  Lorenzo J et al. Osteoimmunology: interactions of the bone and immune system. Endocr Rev 29:403-40 (2008) doi:10.1210/er.2007-0038
  David JP. Osteoimmunology: a view from the bone. Adv Immunol 95:149-65 (2007) doi:10.1016/S0065-2776(07)95005-1
  Jimi E and Ghosh S. Role of nuclear factor-kappaB in the immune system and bone. Immunol Rev 208:80-7 (2005) doi:10.1111/j.0105-2896.2005.00329.x
  Boyle WJ et al. Osteoclast differentiation and activation. Nature 423:337-42 (2003) doi:10.1038/nature01658
  Darnay BG et al. TRAFs in RANK signaling. Adv Exp Med Biol 597:152-9 (2007) doi:10.1007/978-0-387-70630-6_12
  Baron R. Arming the osteoclast. Nat Med 10:458-60 (2004) doi:10.1038/nm0504-458
  Takayanagi H. Osteoimmunology: shared mechanisms and crosstalk between the immune and bone systems. Nat Rev Immunol 7:292-304 (2007) doi:10.1038/nri2062
  Krum SA et al. Novel functions for NFkappaB: inhibition of bone formation. Nat Rev Rheumatol 6:607-11 (2010) doi:10.1038/nrrheum.2010.133
  Lee NK et al. A crucial role for reactive oxygen species in RANKL-induced osteoclast differentiation. Blood 106:852-9 (2005) doi:10.1182/blood-2004-09-3662
  Shinohara M et al. Tyrosine kinases Btk and Tec regulate osteoclast differentiation by linking RANK and ITAM signals. Cell 132:794-806 (2008) doi:10.1016/j.cell.2007.12.037
  Takayanagi H et al. Stat1-mediated cytoplasmic attenuation in osteoimmunology. J Cell Biochem 94:232-40 (2005) doi:10.1002/jcb.20316
  Jin W et al. Deubiquitinating enzyme CYLD negatively regulates RANK signaling and osteoclastogenesis in mice. J Clin Invest 118:1858-66 (2008) doi:10.1172/JCI34257
  Bai S et al. FHL2 inhibits the activated osteoclast in a TRAF6-dependent manner. J Clin Invest 115:2742-51 (2005) doi:10.1172/JCI24921
  Takayanagi H et al. Signaling crosstalk between RANKL and interferons in osteoclast differentiation. Arthritis Res 4 Suppl 3:S227-32 (2002) doi:10.1186/ar581
